small nucleolar RNA SNORD24
KEGG ortholog K14867
Symbol: SNORD24, U24, SNR24

[Functional classification]
* KEGG Orthology (KO) > Brite Hierarchies > Protein families: genetic information processing > Ribosome biogenesis
* KEGG Orthology (KO) > Brite Hierarchies > RNA family > Non-coding RNAs
* Ribosome biogenesis > Related small nucleolar RNAs > Box C/D snoRNAs > SnoRNAs involved in processing reactions
* Non-coding RNAs > Small non-coding RNA > Small nucleolar RNA

[Genes in model organisms]
* Homo sapiens (human): SNORD24, SNORD76
* Mus musculus (house mouse): Gm22357, Gm23969
* Drosophila melanogaster (fruit fly): Dmel_CR32891
* Caenorhabditis elegans (nematode): ZK484.9
* Saccharomyces cerevisiae (budding yeast): SNR24
* Arabidopsis thaliana (thale cress): AT5G08525
* Rattus norvegicus (rat): 120096374, Snord24

[References]
* Kiss-Laszlo Z et al. Site-specific ribose methylation of preribosomal RNA: a novel function for small nucleolar RNAs. Cell 85:1077-88 (1996) PMID:8674114
* Qu LH et al. U24, a novel intron-encoded small nucleolar RNA with two 12 nt long, phylogenetically conserved complementarities to 28S rRNA. Nucleic Acids Res 23:2669-76 (1995) PMID:7651828
